Magnesium Matrix Composites Materials on Bone Immune Microenvironment and Osteogenic Mechanism
Regulation of Magnesium Matrix Composites Materials on Bone Immune Microenvironment and Osteogenic Mechanism. Xiaojing Nie, et al. Front Bioeng Biotechnol. 2022;10:842706. PMC8964353, F3

Mg2+, Ca2+ and Sr2+could promote osteogenic gene expression via binding to calcium-sensing receptor (CaSR) and activating ERK signaling pathway through Ras/Raf/MEK/ERK pathway ().
